Reaction: 2 dTDP (MNXM152) + 6 H(+) (MNXM1) + 124-1 (MNXM9687) = dTDP-D-olivose (MNXM2670) + dTDP-beta-L-rhodinose (MNXM3590) + 104-2 (MNXM6629)
Mass and charge balanced.

The same reaction in each source database:
- KEGG: 104-2 + dTDP-beta-L-rhodinose + dTDP-D-olivose <=> 124-1 + 2 dTDP
- ModelSEED: dTDP-D-olivose + 104-2 + dTDP-beta-L-rhodinose = 2 dTDP + 124-1

Names: R06662

Source identifiers: KEGG R06662, ModelSEED rxn15634
MetaNetX MNXR110430
